MNXR193229: reaction in the MetaNetX namespace

Reaction: (4S,8R)-2,19-dihydroxy-7,9-dioxapentacyclo[10.8.0.03,10.04,8.04,19]icosa-1,3(10),5,11,14,16-hexaene-13,18,20-trione (MNXM1132371) + H(+) (MNXM1) + O2 (MNXM735438) + NADPH (MNXM738702) = (4S,8R)-2,20-dihydroxy-7,9,13-trioxapentacyclo[10.9.0.03,10.04,8.015,20]henicosa-1,3(10),5,11,15,17-hexaene-14,19,21-trione (MNXM1132372) + NADP(+) (MNXM5) + H2O (WATER)
Mass and charge balanced.

The same reaction in each source database:
- MetaCyc RXN-21574: (4S,8R)-2,19-dihydroxy-7,9-dioxapentacyclo[10.8.0.03,10.04,8.04,19]icosa-1,3(10),5,11,14,16-hexaene-13,18,20-trione + dioxygen + NADPH + H+ => (4S,8R)-2,20-dihydroxy-7,9,13-trioxapentacyclo[10.9.0.03,10.04,8.015,20]henicosa-1,3(10),5,11,15,17-hexaene-14,19,21-trione + H2O + NADP+
